# hsa-miR-593-5p

Organism: Homo sapiens
Source: miRTarBase
Content: experimentally tested microRNA to target interactions; genes are those of the organism named

Repressed targets with strong evidence (2):
- MFF (mitochondrial fission factor): Luciferase reporter assay, qRT-PCR, Western blot; PMID 25912308
- PLK1 (polo like kinase 1): Luciferase reporter assay, qRT-PCR, Western blot (site UGCCCUCCCCUCCGGACUGGUGCCC); PMID 21170987

Weak evidence from HITS-CLIP, PMID 19536157 (7):
MIPOL1, PPM1F, FSTL3, ARID3B, RIMKLA, NFAM1, HSPA4

Weak evidence from HITS-CLIP, PMID 23313552 (1):
BRWD1

Weak evidence from HITS-CLIP, PMID 23824327 (24):
ANKRD36, BBS5, CCS, EIF4EBP2, GOSR1, KLHL25, METTL2B, NIP7, NKPD1, ORAI2, PIWIL1, PPP1R15A, PSMB5, QPRT, RFC2, SERF1A, SGO1, SLC24A4, SLC60A2, STK17B, TERF2, TMED4, TSHZ2, ZKSCAN2

Weak evidence from HITS-CLIP, PMID 27418678 (1):
- OCIAD2 (OCIA domain containing 2)

Weak evidence from HITS-CLIP, PMID 28735896 (2):
- ADCY5 (adenylate cyclase 5)
- SEC14L6 (SEC14 like lipid binding 6)

Weak evidence from PAR-CLIP, PMID 20371350 (4):
- CELF1 (CUGBP Elav-like family member 1)
- PRRC2C (proline rich coiled-coil 2C)
- SFT2D3 (SFT2 domain containing 3)
- TAMALIN (trafficking regulator and scaffold protein tamalin)

Weak evidence from PAR-CLIP, PMID 21572407 (3):
EIF4A3, PRUNE2, RUFY2

Weak evidence from PAR-CLIP, PMID 22012620 (4):
TRIM71 FBXO32 PKP1 FOXO1

Weak evidence from PAR-CLIP, PMID 22291592 (1):
TRIM31

Weak evidence from PAR-CLIP, PMID 23446348 (2):
- KLHL42 (kelch like family member 42)
- RPL7L1 (ribosomal protein L7 like 1)

Weak evidence from PAR-CLIP, PMID 23592263 (16):
- MPRIP (myosin phosphatase Rho interacting protein)
- BCAT1 (branched chain amino acid transaminase 1)
- AHCY (adenosylhomocysteinase)
- TRPS1 (transcriptional repressor GATA binding 1)
- UPK2 (uroplakin 2)
- AVL9 (AVL9 cell migration associated)
- CDC25B (cell division cycle 25B)
- DNLZ (DNL-type zinc finger)
- CA6 (carbonic anhydrase 6)
- NR3C1 (nuclear receptor subfamily 3 group C member 1)
- GRK2 (G protein-coupled receptor kinase 2)
- ARL6IP1 (ARL6 interacting reticulophagy regulator 1)
- TMEM214 (transmembrane protein 214)
- TRIM72 (tripartite motif containing 72)
- TMPPE (transmembrane protein with metallophosphoesterase domain)
- CCND1 (cyclin D1)

Weak evidence from PAR-CLIP, PMID 26701625 (9):
- CSNK1D (casein kinase 1 delta)
- ELF3 (E74 like ETS transcription factor 3)
- HDIP1 (HDAC and MIER1 interacting protein 1)
- PITPNM3 (PITPNM family member 3)
- PPM1D (protein phosphatase, Mg2+/Mn2+ dependent 1D)
- PPP1R14B (protein phosphatase 1 regulatory inhibitor subunit 14B)
- SBK1 (SH3 domain binding kinase 1)
- TPI1 (triosephosphate isomerase 1)
- TTC9C (tetratricopeptide repeat domain 9C)

Weak evidence from PAR-CLIP, PMID 27292025 (4):
- CANT1 (calcium activated nucleotidase 1)
- DNTTIP2 (deoxynucleotidyltransferase terminal interacting protein 2)
- MIEF2 (mitochondrial elongation factor 2)
- NDEL1 (nudE neurodevelopment protein 1 like 1)
